Reaction: H+ + NADPH + 2-Keto-D-allose <-> Unknown + NADP+ (SABIO-RK)

Cryptococcus flavus: aldehyde reductase (EC 1.1.1.21).
  2-Keto-D-allose + H+ + NADPH => NADP+ + Unknown; rate law Michaelis-Menten; recombinant; pH 7, 25 °C; Km(2-Keto-D-allose) 0.0027 M, kcat/Km(2-Keto-D-allose) 9600 M^-1 s^-1, kcat 25.8 s^-1, concentration(NADPH) 0.00022 M